RHEA:82275: N(1),N(5),N(10)-tris[(E)-p-coumaroyl]spermidine + 3 reduced [NADPH--hemoprotein reductase] + 3 O2 = N(1),N(5),N(10)-tris[(E)-caffeoyl]spermidine + 3 oxidized [NADPH--hemoprotein reductase] + 3 H2O + 3 H(+)

Left side:
- N(1),N(5),N(10)-tris[(E)-p-coumaroyl]spermidine [N1,N5,N10-(E)-tri-p-coumaroylspermidine]: CHEBI:232336; formula C34H37N3O6, charge 0; SMILES O=C(/C=C/c1ccc(O)cc1)NCCCCN(CCCNC(=O)/C=C/c1ccc(O)cc1)C(=O)/C=C/c1ccc(O)cc1
- 3 x reduced [NADPH--hemoprotein reductase]: GENERIC:11964; reactive part FMNH2 (CHEBI:57618)
- 3 x O2 [dioxygen]: CHEBI:15379; formula O2, charge 0; SMILES O=O
Right side:
- N(1),N(5),N(10)-tris[(E)-caffeoyl]spermidine [N1,N5,N10-tris-(E)-caffeoyl spermidine]: CHEBI:232324; formula C34H37N3O9, charge 0; SMILES O=C(/C=C/c1ccc(O)c(O)c1)NCCCCN(CCCNC(=O)/C=C/c1ccc(O)c(O)c1)C(=O)/C=C/c1ccc(O)c(O)c1
- 3 x oxidized [NADPH--hemoprotein reductase]: GENERIC:11965; reactive part FMN (CHEBI:58210)
- 3 x H2O [water]: CHEBI:15377; formula H2O, charge 0; SMILES O
- 3 x H(+) [hydron]: CHEBI:15378; formula H, charge 1; SMILES [H+]
Reaction SMILES (left to right): O=C(/C=C/C1=CC=C(O)C=C1)NCCCCN(CCCNC(=O)/C=C/C1=CC=C(O)C=C1)C(=O)/C=C/C1=CC=C(O)C=C1.CC1=C(C)C=C2C(=C1)NC1=C(NC(=O)NC1=O)N2C[C@H](O)[C@H](O)[C@H](O)COP(=O)([O-])[O-].CC1=C(C)C=C2C(=C1)NC1=C(NC(=O)NC1=O)N2C[C@H](O)[C@H](O)[C@H](O)COP(=O)([O-])[O-].CC1=C(C)C=C2C(=C1)NC1=C(NC(=O)NC1=O)N2C[C@H](O)[C@H](O)[C@H](O)COP(=O)([O-])[O-].O=O.O=O.O=O>>O=C(/C=C/C1=CC(O)=C(O)C=C1)NCCCCN(CCCNC(=O)/C=C/C1=CC=C(O)C(O)=C1)C(=O)/C=C/C1=CC(O)=C(O)C=C1.CC1=C(C)C=C2C(=C1)/N=C1/C(=O)[N-]C(=O)N=C1N2C[C@H](O)[C@H](O)[C@H](O)COP(=O)([O-])[O-].CC1=C(C)C=C2C(=C1)/N=C1/C(=O)[N-]C(=O)N=C1N2C[C@H](O)[C@H](O)[C@H](O)COP(=O)([O-])[O-].CC1=C(C)C=C2C(=C1)/N=C1/C(=O)[N-]C(=O)N=C1N2C[C@H](O)[C@H](O)[C@H](O)COP(=O)([O-])[O-].[H]O[H].[H]O[H].[H]O[H].[H+].[H+].[H+]
Status: approved, chemically balanced.
Cross-references: MetaCyc RXN-11260; KEGG R08984

Literature: PMID:19779199
